Mechanisms of neuronal damage attributable to Cu toxicity
Copper homeostasis and neurodegenerative diseases. Yuanyuan Wang, et al. Neural Regen Res. 2025 Nov;20(11). PMC11881714, F3

Potential mechanisms of neuronal damage attributable to Cu toxicity.(a) Elevated levels of ROS may further compromise mitochondrial integrity, creating a feedback loop that exacerbates ROS generation. Cu significantly enhances mitochondrial ROS production, which subsequently impairs TCA cycle activity. (b) Excessive Cu may also facilitate the polymerization of amyloid oligomers that form following the cleavage of APP. These amyloid plaques increase ROS production and may impair antioxidant function, further exacerbating oxidative stress in the brain. Additionally, Cu phosphorylates tau protein, and its activation leads to the formation of NFTs and subsequent neurodegeneration. (c) Excessive Cu can increase ROS production and promote oxidative stress. Elevated ROS levels induce lipid peroxidation in neuronal cell membranes, resulting in the production of MDA, a cytotoxic compound. ROS also impair the cellular capacity to synthesize antioxidant enzymes, further exacerbating oxidative stress. Additionally, ROS can interact with nucleotides and mitochondria, further activating the caspase-3 cascade in neurons, which can ultimately lead to neuronal death. (d) oxidative stress induced by elevated ROS levels may contribute to neuronal dysfunction and inflammation. Disrupted Cu homeostasis in neuronal cells triggers ROS production, subsequently activating the NF-κB signaling pathway. This activation promotes the transcription of inflammatory genes and the production of pro-inflammatory cytokines, such as TNF-α, IL-1, and IL-6. The resultant neurotoxicity exacerbates neurodegeneration. Created with Microsoft Office 2016. APP: Amyloid precursor protein; Cu: copper; GSH: glutathione; IL-1: interleukin-1; IL-6: interleukin- 6; MDA: malondialdehyde; NADPH: nicotinamide adenine dinucleotide phosphate; NFTs: neurofibrillary tangles; NF-κB: nuclear factor-kappa B; P-tau: hyperphosphorylated tau protein; ROS: reactive oxygen species; SOD1: superoxide dismutase 1; TCA: tricarboxylic acid; TNF-α: tumor necrosis factor alpha

Possible Homo sapiens genes, matched automatically to the figure's text: SOD1, APP, TNF
